Organism: Homo sapiens
EC: 2.7.7.75, 2.10.1.1
Location: Cytoplasm; Peripheral membrane protein; Cytoplasmic side; cytoskeleton; Cell junction; Cell junction; synapse; synapse; postsynaptic cell membrane
General function: Involved in Mo-molybdopterin cofactor biosynthetic process
Specific function: Microtubule-associated protein involved in membrane protein-cytoskeleton interactions. It is thought to anchor the inhibitory glycine receptor (GLYR) to subsynaptic microtubules (By similarity). Catalyzes two steps in the biosynthesis of the molybdenum cofactor. In the first step, molybdopterin is adenylated. Subsequently, molybdate is inserted into adenylated molybdopterin and AMP is released.
Domains: MoCF_biosynth (PF00994), MoeA_C (PF03454), MoeA_N (PF03453)

Pathways
GABAergic synapse (map04727); molybdopterin biosynthesis

Associated metabolites
Copper; Magnesium; Molybdenum; Tungsten; Imidazole (PMID 17139284, 17016423, 10592235); Propionic acid (PMID 17139284, 17016423, 10592235); Adenosine triphosphate; Pyrophosphate; Adenylyl-molybdopterin; Molybdate; Adenosine monophosphate

Gene Ontology
Biological process: water-soluble vitamin metabolic process; molybdopterin cofactor biosynthetic process; Mo-molybdopterin cofactor biosynthetic process; establishment of synaptic specificity at neuromuscular junction
Cellular component: cytoplasm; plasma membrane; cell junction; postsynaptic membrane; cytoskeleton
Molecular function: transferase activity; ATP binding; metal ion binding
Process: mo-molybdopterin cofactor biosynthetic process; molybdopterin cofactor biosynthetic process; metabolic process; heterocycle biosynthetic process; cellular biosynthetic process; biosynthetic process; cellular metabolic process; coenzyme biosynthetic process; cofactor metabolic process; coenzyme metabolic process; pteridine and derivative biosynthetic process

References
PMID 15489334, PMID 19690332, PMID 19413330, PMID 16964243, PMID 10718198, PMID 11095995, PMID 11418245, PMID 11554796, PMID 12684523

Protein: Gephyrin (gene GPHN, UniProt Q9NQX3, HMDBP02892, locus 14q23.3); also called Domain E, Domain G, MPT Mo-transferase, MPT adenylyltransferase, Molybdopterin adenylyltransferase, Molybdopterin molybdenumtransferase